An enzyme

Reaction:
  [E2 ubiquitin-conjugating enzyme]-S-ubiquitinyl-L-cysteine + [acceptor protein]-L-threonine = [E2 ubiquitin-conjugating enzyme]-L-cysteine + [acceptor protein]-3-O-ubiquitinyl-L-threonine (overall reaction)
  (1a) [E2 ubiquitin-conjugating enzyme]-S-ubiquitinyl-L-cysteine + [this enzyme]-L-cysteine = [E2 ubiquitin-conjugating enzyme]-L-cysteine + [this enzyme]-S-ubiquitinyl-L-cysteine
  (1b) [this enzyme]-S-ubiquitinyl-L-cysteine + [acceptor protein]-L-threonine = [this enzyme]-L-cysteine + [acceptor protein]-3-O-ubiquitinyl-L-threonine

Substrates:
  [E2 ubiquitin-conjugating enzyme]-S-ubiquitinyl-L-cysteine; [acceptor protein]-L-threonine; [this enzyme]-L-cysteine; [this enzyme]-S-ubiquitinyl-L-cysteine

Products:
  [E2 ubiquitin-conjugating enzyme]-L-cysteine; [acceptor protein]-3-O-ubiquitinyl-L-threonine; [this enzyme]-S-ubiquitinyl-L-cysteine; [this enzyme]-L-cysteine

The enzyme described above: RCR-type E3 ubiquitin transferase
EC 2.3.2.33
Class: Transferases > Acyltransferases > Aminoacyltransferases
Systematic name: [E2 ubiquitin-conjugating enzyme]-S-ubiquitinyl-L-cysteine:acceptor protein ubiquitin transferase (isopeptide bond-forming; RCR-type)
Also called: MYCBP2; PHR1

Comment:
  RCR-type E3 ubiquitin transferases is a class of RING-type E3 ubiquitin transferase (see EC 2.3.2.27) that mediates ubiquitylation of acceptor proteins via an internal cysteine residue. The RING1 domain binds an EC 2.3.2.23, E2 ubiquitin-conjugating enzyme, and transfers the ubiquitin that is bound to it to an internal cysteine residue on a mediator loop of the RCR-type ligase. The ubiquitin may be transferred to a second internal cysteine before the transfer of the ubiquitin from the RCR-type ligase to the substrate.

Orthologs:
  RCR-type E3 ubiquitin transferase (MYCBP2, PAM, K10693): human MYCBP2

History:
  EC 2.3.2.33 created 2019

References:
  Pao KC et al. Activity-based E3 ligase profiling uncovers an E3 ligase with esterification activity. Nature 556:381-385 (2018) PMID:29643511
